# NFYA
Type: protein
Organism: Homo sapiens
Identifier: P23511
Protein name: Nuclear transcription factor Y subunit alpha

Targets:
1. NFYA up-regulates the activity of SP1 by binding. PMID 12427542
2. NFYA is a component of NFY (complex). PMID 9885213
3. NFYA increases the expression of CBS by transcriptional regulation (indirect). PMID 12427542
4. NFYA increases the expression of GCH1 by transcriptional regulation (indirect). PMID 15496512
5. NFYA increases the expression of GFI1B by transcriptional regulation (indirect). PMID 19965638
6. NFYA increases the expression of OGG1 by transcriptional regulation (indirect). PMID 14688259
7. NFYA increases the expression of PHGDH by transcriptional regulation (indirect). PMID 18378410
8. NFYA increases the expression of SOX18 by transcriptional regulation (indirect). PMID 18496767